Relations of Homo sapiens SUN1 in Comparative Toxicogenomics Database, through Pathway Commons
Pathway Commons computed the links between genes from records about chemicals. Many just mean that two genes share a chemical or a treatment in the cited papers.

SUN1 has its state changed by AQP7 [PMID 11972053, 32406909]; AQP9 [PMID 11972053, 19341753, 32406909]; AS3MT [PMID 28537708, 32406909]; CTSL [PMID 23968587, 32406909]; GSTO1 [PMID 16930657, 32406909]; PNP [PMID 12928150, 19248796, 32406909]; SLCO1B1 [PMID 16479312, 32406909].
SUN1 is affected by 4,4'-sulfonyldiphenol [PMID 31601247]; AM-251 [PMID 16500647]; Copper [PMID 24690739]; Cuprizon [PMID 34122009]; FR900359 [PMID 37730182]; N-methyl-4-phenylpyridinium [PMID 24810058]; Resveratrol [PMID 23557933]; acrolein [PMID 32699268]; all-trans-retinoic acid [PMID 33167477]; alpha-pinene [PMID 32699268]; aristolochic acid A [PMID 33212167]; arsenite(3-) [PMID 32406909]; benzatropine [PMID 34122009]; benzo[a]pyrene [PMID 22316170, 27901495, 32717239]; bisphenol A [PMID 31601247]; cannabidiol [PMID 34122009]; crocidolite asbestos [PMID 18687144, 29279043]; disulfiram [PMID 24690739]; doxorubicin [PMID 29803840]; ethyl methanesulfonate [PMID 23649840]; formaldehyde [PMID 23649840]; fulvestrant [PMID 31601247]; ivermectin [PMID 32959892]; methotrexate [PMID 17400583]; ozone [PMID 32699268].
SUN1 is affected by paracetamol [PMID 21420995, 22230336]; quercetin [PMID 35688186]; ribonucleotide; rifampicin [PMID 24552687]; temozolomide [PMID 31758290]; trichostatin A [PMID 28542535]; valproic acid [PMID 25979313, 28001369]; volatile organic compound [PMID 32699268].
SUN1 is in a complex with G3BP1.